O-Acetyl-ADP-Ribose
Homo sapiens, Comparative Toxicogenomics Database, MeSH D038961

Interactions in context:
- ADPRH protein results in increased hydrolysis of O-Acetyl-ADP-Ribose (PMID 21498885)
- Adenosine Diphosphate Ribose inhibits the reaction [ADPRS protein results in increased hydrolysis of O-Acetyl-ADP-Ribose] (PMID 21498885)
- ADPRS protein results in increased hydrolysis of O-Acetyl-ADP-Ribose (PMID 21498885)
